Pathway figure: Transcriptome analysis of Populus × canadensis ‘Zhongliao1’ in response to low temperature stress
Paper: Transcriptome analysis of Populus × canadensis ‘Zhongliao1’ in response to low temperature stress. Chengchao Yang, et al. BMC Genomics. 2023;24:77. PMC9936654, F9

Caption: ABA biosynthesis pathway Note: Red indicates up- and green indicates downregulation
